Organism: Homo sapiens

Regulation collected from pathway and interaction resources:
- AR (Androgen receptor) regulates transcription of [this gene product] [HTRIdb; PMID 20610535]
- HIF1A (Hypoxia-inducible factor 1-alpha) regulates transcription of [this gene product] [HTRIdb; PMID 19828020]
- Binding partners, no direction known: ARFGEF1 [DIP, IntAct; PMID 22084092]; KIF21A [HINT, IntAct; PMID 19559006, 22084092, 26496610, 29183992]; YWHAQ [HINT, IntAct; PMID 18458160, 19559006]

Intercellular roles and location: intracellular

Target: KANK1
Identifier: Q14678
Protein name: KN motif and ankyrin repeat domain-containing protein 1